Escherichia coli serotype O:9 O antigen biosynthesis

Organisms with evidence: Bacillus subtilis subsp. subtilis str. 168, Escherichia coli str. K-12 substr. MG1655, Staphylococcus aureus, Bacillus spizizenii str. W23, Escherichia coli
Source: MetaCyc
The source copy stores no step order; order and directions below are inferred from shared metabolites.

Reactions in order:
1. UDP-N-acetyl-α-D-glucosamine + di-trans,octa-cis-undecaprenyl phosphate => N-acetyl-α-D-glucosaminyldiphospho-ditrans,octacis-undecaprenol + UMP (EC 2.7.8.33; GLCNACPTRANS-RXN)
   enzyme: UDP-N-acetylglucosamine—undecaprenyl-phosphate N-acetylglucosaminephosphotransferase [Bacillus subtilis], encoded by tagO (BSU35530); inhibited by a tunicamycin; located in plasma membrane (sensu Gram-positive Bacteria)
   enzyme: UDP-N-acetylglucosamine—undecaprenyl-phosphate N-acetylglucosaminephosphotransferase [Escherichia coli], encoded by rfe (b3784); cofactors: Mg2+; activated by CHAPS; inhibited by a tunicamycin; located in inner membrane (sensu Gram-negative Bacteria), cell wall (sensu Gram-negative Bacteria)
   enzyme: UDP-N-acetylglucosamine—undecaprenyl-phosphate N-acetylglucosaminephosphotransferase [Staphylococcus aureus], encoded by tarO (X5EH87); inhibited by a tunicamycin
   enzyme: undecaprenyl-phosphate N-acetylglucosaminyl 1-phosphate transferase [Bacillus subtilis], encoded by tarO (Q3V4K4); inhibited by a tunicamycin
   enzyme: UDP-N-acetylglucosamine—undecaprenyl-phosphate N-acetylglucosaminephosphotransferase, gene not recorded
   enzyme: UDP-N-acetylglucosamine-undecaprenyl-phosphate N-acetylglucosaminephosphotransferase [Escherichia coli], encoded by wecA
2. GDP-α-D-mannose + N-acetyl-α-D-glucosaminyldiphospho-ditrans,octacis-undecaprenol => α-D-mannosyl-(1→3)-N-acetyl-α-D-glucosaminyl-diphospho-ditrans,octacis-undecaprenol + GDP + H+ (EC 2.4.1.348; RXN-18771)
   enzyme: N-acetyl-α-D-glucosaminyl-diphospho-ditrans,octacis-undecaprenol 3-α-mannosyltransferase [Escherichia coli], encoded by wbdC (O70052)
3. GDP-α-D-mannose + α-D-mannosyl-(1→3)-N-acetyl-α-D-glucosaminyl-diphospho-ditrans,octacis-undecaprenol => α-D-mannosyl-(1→3)-α-D-mannosyl-(1→3)-N-acetyl-α-D-glucosaminyl-diphospho-ditrans,octacis-undecaprenol + GDP + H+ (EC 2.4.1.349; RXN-18772)
   enzyme: mannosyl-N-acetyl-α-D-glucosaminyl-diphospho-ditrans,octacis-undecaprenol 3-α-mannosyltransferase [Escherichia coli], encoded by wbdB (A0A0A8J412)
4. GDP-α-D-mannose + α-D-mannosyl-(1→3)-α-D-mannosyl-(1→3)-N-acetyl-α-D-glucosaminyl-diphospho-ditrans,octacis-undecaprenol => α-D-mannosyl-(1→3)-α-D-mannosyl-(1→3)-α-D-mannosyl-(1→3)-N-acetyl-α-D-glucosaminyl-diphospho-ditrans,octacis-undecaprenol + GDP + H+ (EC 2.4.1.349; RXN-18773)
   enzyme: mannosyl-N-acetyl-α-D-glucosaminyl-diphospho-ditrans,octacis-undecaprenol 3-α-mannosyltransferase [Escherichia coli], encoded by wbdB (A0A0A8J412)
5. 5 GDP-α-D-mannose + α-D-mannosyl-(1→3)-α-D-mannosyl-(1→3)-α-D-mannosyl-(1→3)-N-acetyl-α-D-glucosaminyl-diphospho-ditrans,octacis-undecaprenol => alpha-D-Man-(1->3)-alpha-D-Man-(1->2)-alpha-D-Man-(1->2)-alpha-D-Man-(1->2)-alpha-D-Man-(1->3)- + 5 GDP + 5 H+ (EC 2.4.1.-; RXN-22279)
   enzyme: polymannosyl GlcNAc-diphospho-ditrans,octacis-undecaprenol 2,3-alpha-mannosylpolymerase, gene not recorded
6. 5 GDP-α-D-mannose + alpha-D-Man-(1->3)-alpha-D-Man-(1->2)-alpha-D-Man-(1->2)-alpha-D-Man-(1->2)-alpha-D-Man-(1->3)- => [alpha-D-Man-(1->3)-alpha-D-Man-(1->2)-alpha-D-Man-(1->2)-alpha-D-Man-(1->2)-alpha-D-Man-(1->3)]n-alpha-D-Man-(1->3)-alpha-D-Man-(1->3)-alpha-D-Man-(1->3)-alphaGlcNAc-PP-Und + 5 GDP + 5 H+ (EC 2.4.1.-; RXN-22280)
   enzyme: polymannosyl GlcNAc-diphospho-ditrans,octacis-undecaprenol 2,3-alpha-mannosylpolymerase, gene not recorded
7. GDP-α-D-mannose + [alpha-D-Man-(1->3)-alpha-D-Man-(1->2)-alpha-D-Man-(1->2)-alpha-D-Man-(1->2)-alpha-D-Man-(1->3)]n-alpha-D-Man-(1->3)-alpha-D-Man-(1->3)-alpha-D-Man-(1->3)-alphaGlcNAc-PP-Und => alpha-D-Man-(1->2)-[alpha-D-Man-(1->3)-alpha-D-Man-(1->2)-alpha-D-Man-(1->2)-alpha-D-Man-(1->2)-alpha-D-Man-(1->3)]n-alpha-D-Man-(1->3)-alpha-D-Man-(1->3)-alpha-D-Man-(1->3)-alphaGlcNAc-PP-Und + GDP + H+ (EC 2.4.1.-; RXN-22281)
   enzyme: polymannosyl GlcNAc-diphospho-ditrans,octacis-undecaprenol 2,3-alpha-mannosylpolymerase, gene not recorded
8. ATP + alpha-D-Man-(1->2)-[alpha-D-Man-(1->3)-alpha-D-Man-(1->2)-alpha-D-Man-(1->2)-alpha-D-Man-(1->2)-alpha-D-Man-(1->3)]n-alpha-D-Man-(1->3)-alpha-D-Man-(1->3)-alpha-D-Man-(1->3)-alphaGlcNAc-PP-Und => ADP + 3-O-phospho-alpha-D-Man-(1->2)-[alpha-D-Man-(1->3)-alpha-D-Man-(1->2)-alpha-D-Man-(1->2)-alpha-D-Man-(1->2)-alpha-D-Man-(1->3)]n-alpha-D-Man-(1->3)-alpha-D-Man-(1->3)-alpha-D-Man-(1->3)-alphaGlcNAc-PP-Und + H+ (EC 2.7.1.181; RXN-22282)
   enzyme: polymannosyl GlcNAc-diphospho-ditrans,octacis-undecaprenol kinase, gene not recorded
9. S-adenosyl-L-methionine + 3-O-phospho-alpha-D-Man-(1->2)-[alpha-D-Man-(1->3)-alpha-D-Man-(1->2)-alpha-D-Man-(1->2)-alpha-D-Man-(1->2)-alpha-D-Man-(1->3)]n-alpha-D-Man-(1->3)-alpha-D-Man-(1->3)-alpha-D-Man-(1->3)-alphaGlcNAc-PP-Und => S-adenosyl-L-homocysteine + Escherichia coli serotype O:9 O antigen (EC 2.1.1.294; RXN-22283)
   enzyme: phosphopolymannosyl GlcNAc-diphospho-ditrans,octacis-undecaprenol methyltransferase, gene not recorded
10. Escherichia coli serotype O:9 O antigen + ATP [out] + H2O => Escherichia coli serotype O:9 O antigen [out] + ADP + phosphate + H+ (EC 7.5.2.-; RXN-22284)
   enzyme: O9 antigen ABC transporter, gene not recorded

Genes (6): tagO, rfe, tarO, wecA, wbdC, wbdB

Identifier: PWY-8250
Pathway class: O-Antigen Biosynthesis
Expected taxonomic range: Enterobacteriaceae
